Curated chemical-gene interactions, Comparative Toxicogenomics Database (part 3 of 5)
Organism: Danio rerio

- dnase2, dner, dnlz, dnm1a, dnm1l, dnm3a, dnmbp, dnmt3aa, dnmt3ba, dnmt3bb.1, dnpep, dnph1, dock4a, dock5, dohh, dok1a, dok2, dok6, dot1l, dpagt1, dpf3, dph1, dph5, dph6, dpm1, dpm2, dpm3, dpp7, dqx1, dram2b, drap1, drc12, drc3, drc4, drc8, drd3, dre-mir-21-1, drg2, drl, drll.1, dscc1, dsn1, dstyk, dtd1, dtex3lb.1, dtnba, dtnbb, dtx4a, dus2, dus3l, dusp23b, dusp26, dut, dvl3a, dync1i2b, dync2i2, dync2li1, dynll1, dynlt2b, dynlt3, dynlt5, dzip1l, e2f4, e2f6, ears2, ebag9, ebf2, ech1, echdc2, echs1, ecm1b, ecm2, ecrg4b, edf1, edn1, edn2, ednrba, eef1a1a, eef1akmt1, eef1akmt2, eef1da, eef1db, eef1g, eef2b, eef2l2, efcab6, egfl6, egfl7, egln1b, egr2a, egr4, ehbp1l1a, ehd1b, ehhadh, ehmt1a, ehmt2, eif1axa, eif1axb, eif1b, eif2a, eif2ak1, eif2b1, eif2b2, eif2b3, eif2b4, eif2s1b, eif2s2, eif2s3, eif3ba, eif3d, eif3ea, eif3eb, eif3f, eif3g, eif3ha, eif3i, eif3jb, eif3k, eif3m, eif3l, eif4a1b, eif4ba, eif4e2, eif4e2rs1, eif4h, eif5, eif5a, eif6, eipr1, elac1, elapor2b, ell, elmo1, elmod2, elmod3, eloa, eloca, elocb, elovl1a, elp6, emc10, emc4, emc7a, emc9, emd, eme1, emg1, eml2, en1a, endog (PMID 39786591)
- endouc, enkur, eno1a, eno1b, eno2, eno3, enpp6, entpd4, entpd5a, entpd5b, epb41a, epb41l3a, epb41l3b, epb41l4a, epdl1, epgn, ephb4b, ephx4, ephx5, epoa, eps8a, eps8l3a, erap1b, ercc1, ercc2, ercc5, ercc8, erfl1, erh, eri1, erich3, erlec1, ern2, erp44, esco2, esd, esf1, esm1, espl1, esr1, etaa1a, etfbkmt, etfdh, ets2, etsrp, eva1ba, eve1, evi5a, evi5l, evla, evlb, ewsr1a, exd2, exo1, exoc3l2b, exoc5, exoc7, exorh, exosc2, exosc3, exosc4, exosc6, exosc8, ext1b, ext2, extl2, f11r.1, f2, f2r2.2, f5, f7, f8a, fabp2, fabp4a, fabp4b, fabp7a, fabp7b, fahd1, fahd2a, fam117ab, fam117bb, fam131ab, fam133b, timcc, fam162a, fam167ab, fam168b, fam169ab, entrep3, mims1a, fam234b, fam3a, cyriba, fam53b, fam53c, fam78ab, sack1d, sack1fa, fam89b, tslig3b, fanca, fancb, fancf, fancg, fap, fars2, farsa, farsb, fastkd2, fastkd3, fat3b, faua, faub, fbl, fbp1b, fbp2, fbxl2, fbxl22, fbxl4, fbxl5, fbxl7, fbxo10, fbxo15, fbxo16, fbxo30a, fbxo36b, fbxo41, fbxo43, fbxo44.1, fbxo6.2, fbxw10, fbxw11b, fbxw9, fcer1gl, fcf1, fdx1, fech, fem1c, fen1, fer, fermt1, fermt3a, fermt3b, fez1, fga, fgb, fgd1, fgf10a, fgf10b, fgf12a (PMID 39786591)
- fgf1b, fgf20b, fgfbp1b, fgfr1op2, fgg, fgl1, fgl1b, fh, fhip1aa, fhit, fhl2a, fibina, ficd, fig4a, fip1l1a, fis1, fitm1l, fjx1, fkbp11, fkbp2, fkbp4, fkbp7, fkbp9, fktn, flcn, fli1, flt4, flvcr2a, fmn2a, fmn2b, fmnl2a, fmo5, fndc10, fndc4b, fntb, fosl1a, foxa1, foxb1b, foxf2a, foxg1c, foxi3a, foxk2a, foxk2b, foxm1, foxn3, foxn4, foxq1a, foxq1b, foxred1, foxred2, fpgs, frem2a, frs2a, frs3, fsaf1, fscn2b, fstl1a, ft1, ftcdnl1, fth1a, fthl27, fthl28, fthl29, fthl31, ftr13, ftr27, ftsj1, fuca1.1, fuca2, fundc1, fuom, fut9a, fut9b.1, fxyd11, fxyd3, fxyd6, fxyd6l, fxyd7, fzd6, fzd7a, fzr1a, g0s2, g3bp1, g6pc3, gabarapa, gabarapb, gabpa, gabra3, gabrb2a, gadd45aa, gadd45bb, gadd45ga, gadd45gb.1, gal, gal3st1a, gal3st2, gale, galk2, galm, galns, galnt12, galnt17, galr1a, galt, gamt, ganc, gapdhs, gar1, garem2, gars1, gart, gas6, gask1b, gata1a, gata6, gatad2ab, gatb, gatc, gatd3, gbgt1l1, gbx1, gcat, gcdhb, gcga, gcgb, gcgra, gch2, gck, gcnt3, gcsha, gcshb, gdap1, gdap1l1, gdap2, gdpd4a, gemin5, gemin8, get4, gfi1ab, gfral, ggact.3, ggh, ggnbp2, ghra, gid8a, gid8b, gigyf1b, ginm1, gins3, gins4 (PMID 39786591)
- gipc1, gja1a, gja2, gja9b, gjb1a, gjb7, gjc4b, gjd4, gkap1, gkup, gldc, glipr1a, glipr2, glis3, glmnb, glo1, glod4, glod5, glra1, glrbb, glrx, glrx3, glrx5, gls2a, glsl, glt8d2, glud1a, glula, gmds, gmfb, gmip, gmnn, gmppaa, gmppb, gmpr, gnao1a, gnat2, gnb3b, gng13b, gng7, gngt2a, gngt2b, gnl2, gnmt, gnpat2, gnpda1, gnptg, gnrh2, gnrh3, gnsb, golga7, golt1bb, gorasp1b, gorasp2, gosr1, gosr2, got2b, gp1bb, gpank1, gpat4, gpatch11, gpatch4, gpc3, gpc6a, gpd1a, gpd1c, gpia, gpn1, gpn2, gpnmb, gpr107, gpr108, LOC100001479, gpr12, gpr143, gpr158a, gpr161b, gpr19, gpr37l1b, gpr45, gpr63, gpr84, gpr85, gpsm1a, gpt2, gpx1b, gpx3, gpx4b, gpx7, gpx8, gpx9, gramd2aa, gramd4b, grapa, grb2b, greb1, greb1l, grem2a, grem2b, grhprb, grid1b, grik1a, grik3, grin2db, grin3a, grin3bb, grinab, gripap1, grk1a, grk5, grm2b, grm3, grp, grpel1, grsf1, gspt1, gss, gsta.2, gstk1, gstm.3, gsto1, gstp1.2, gstr, gstt1a, gsx2, qtman, gtf2a2, gtf2b, gtf2f1, gtf2h2, gtf2h3, gtf3c3, gtf3c6, gtpbp1, gtpbp4, gtpbp6, gtsf1, gucy1b1, gucy2f, guf1, gxylt1b, gyg1a, gyg1b, gys2, h2ax, h2az2a, h2az2b, H3F3A, h3f3b.1, h3f3d (PMID 39786591)
- hacd3, hagh, hal, hamp, hao1, hars, haus2, haus3, haus4, havcr1, hax1, hbae1.1, hbae1.2, hbae1.3, hbae3, hbae4, hbbe1.1, hbbe1.2, hbbe1.3, hbbe2, hbbe3, hbegfa, hbegfb, hbl1, hbl2, hbl4, hccsa.1, hdac12, hdac8, hddc2, he1.1, he1.2, heatr1, hells, hemk1, hemk2, hepacam2, her15.1, her15.2, her8.2, her8a, hes4, herpud1, hexb, hgfb, hgh1, hhat, hhatlb, hhla2a.1, hibadha, hibadhb, higd1a, hint1, hipk1b, hipk2, hira, hist2h2l, hivep3a, hivep3b, hjv, hk2, hlcs, hltf, hmbsb, hmg20a, hmg20b, hmgb2a, hmgcra, hmgcrb, hmox1a, hmox2b, hmx4, hnf1a, hnrnpa3, hnrnpca, hoga1, homer2, hopx, hoxa11b, hoxa1a, hoxa2b, hoxa9a, hoxa9b, hoxb4a, hoxb5b, hoxb8a, hoxb9a, hoxc10a, hoxc11b, hoxc13b, hoxc1a, hoxc6a, hoxc9a, hoxd10a, hoxd12a, hoxd9a, hpdl, hpgd, hs1bp3, hs3st2, hs3st3b1a, hs3st3b1b, hsbp1a, hsbp1b, hsbp1l1, hsc70, hscb, hsd17b2, hsd17b4, hsd17b8, hsd3b1, hsh2d, hsp70.1, hsp70.2, hsp70.3, hsp70l, hsp90aa1.1, hsp90aa1.2, hsp90b1, hspa1b, hspa4a, hspa5, hspa9, hspb1, hspb15, hspbap1, hspbp1, hspd1, hspe1, htr1d, htra1a, hvcn1, hyal1, hyal2b, hydin, hykk.2, hypk, iars1, iba57, icn, id3, idh2, idh3a, idh3b, ids, idua, ier3ip1, iffo1b, ifi27.1, ifi30a (PMID 39786591)
- ifi30b, ift20, ift27, ift46, ift52, ift56, igdcc3, igdcc4, igf1rb, igfbp1a, igflr1, igfn1.1, iglon5, igsf21a, igsf3l, igsf9bb, ik, ikbip, il10rb, il13ra1, il15, il17ra1a, il1rapl1b, il21r.1, ilf2, ilkap, immp1l, immt, imp4, inavaa, ing1, ing5b, inhbab, inip, inka1b, inka2, ino80c, ino80e, inpp5b, ins, insig2, insl5a, insm1b, ints10, ints12, ints7, intu, invs, ipo8, ipo9, iqcb1, iqsec1a, irf10, irf1b, irf2bp1, irf3, irg1l, irgq2, irs2b, irx1a, irx1b, irx7, isca1, isca2, iscua, iscub, isg20, ism2a, ism2b, isoc1, isy1, itga2.2, itga4, itgae.1, itgb2, itgb3a, itgb3b, itih3b.1, itm2bb, itprid1, itsn2a, ivd, iws1, iyd, jade2, jagn1a, jagn1b, jak1, jak2a, jakmip3, jam2b, jazf1a, jph2, jpt1a, jpt1b, junba, junbb, kank2, kank3, kat2b, kat7b, katnbl1, kazald2, kbtbd8, kcnab1a, kcnab1b, kcnab2a, kcnab2b, kcnf1a, kcnh1b, kcnh2a, kcnh5a, kcnh7a, kcnip3b, kcnip4a, kcnj15, kcnj19a, kcnj5, kcnk10a, kcnk10b, kcnk1a, kcnk2b, kcnk5a, kcnk6, kcnma1b, kcnmb2a, kcnq2b, kcns3a, kcnt1a, kctd12.2, kctd6b, kdelr2b, kdelr3, kdm6al, kdm8, khdc4, khdrbs1a, khsrp, kiaa0232, kiaa0930, kidins220a, kif13ba, kif14, kif15, kif1aa, kif23, kif2c, kif3cb, kif4, kif5aa, kifc1 (PMID 39786591)
- kirrel1a, kirrel3a, kita, klf1, klhdc4, klhl29, klhl40b, klhl5, klhl6, kmt2bb, kmt5aa, kmt5ab, kncn, kng1, kpna2, kremen1, krit1, krt1-19d, krt1-19e, krt15, krt17, krt18a.1, krt18b, krt1-c5, krt222, krt8, krt92, krt94, krt96, krt97, krt99, krtcap2, ktn1, kxd1, l2hgdh, l3hypdh, l3mbtl1b, l3mbtl2, lactb, lactbl1b, lad1, lage3, lamp1b, lamtor4, lamtor5, lancl1, lancl2, large1, larp6a, lars1b, lars2, lbh, lbx1b, lcor, lcorl, lcp1, lcp2a, lctla, ldb3b, ldha, ldhba, ldlrad2, ldlrad4b, leap2, lect2.1, lect2.2, lemd1, leng1, leng9, lgals1l1, lgals2a, lgals3a, lgals3b, lgals9l3, lgalslb, lgi1a, lhfpl2a, lhfpl5a, lhpp, lhx1b, lhx8a, lias, lifra, lima1a, limd1a, limk1b, lims2, lin28ab, lin37, lin7b, lins1, litaf, llph, lman2, lman2la, lmcd1, lmf2a, lmln, lmtk2, lmx1a, lnpep, lnx1, lonp1, lonp2, lpar2a, lpcat1, lpcat2, lpcat4, lrata, lratb.1, lratd2a, lrch1, lrguk, lrit1b, lrp1ba, lrp1bb, lrp2bp, lrp4, lrrc1, lrrc31, lrrc41, lrrc47, lrrc58a, lrrc59, lrrc73, lrrc8ab, lrriq1, lsg1, lsm11, lsm12b, lsm4, lsm5, lsm6, ltb4r2a, lto1, ltv1, luc7l, lum, luzp1, lxn, ly6m5, ly97.3, lyar, lyrm1, lyrm7, lyrm9, lysmd3, lzic, macroh2a1, macroh2a2 (PMID 39786591)
- mad2l1, mad2l2, mafbb, mafk, magi3b, magixa, magixb, magt1, maip1, mak16, mal2, malb, malsu1, maml2, man1b1a, man2b1, manbal, manea, manf, map1b, map2k1, map2k2b, map2k4a, map2k4b, map3k2, map3k20b, map3k7cl, map6a, map6b, map7d2b, map9, mapkapk3, mapkapk5, mapre1a, marchf5l, marchf8, marcksl1a, mark4a, mars1, mast1a, mat1a, mat2ab, matn3b, mau2, mazb, mb, mbd1a, mbd2, mbd3a, mbd4, mblac1, mbnl3, mboat2b, mccc1, mccc2, mcf2l2, mcfd2, mcl1a, mcm3, mcm4, mcm5, mcm8, mcm9, mcmbp, mcrip2, mctp2a, mcu, mcur1, mdh1aa, mdh1ab, mdh2, mdka, mdn1, mdp1, me1, mea1, meaf6, med11, med17, med19b, med28, med31, med4, med6, mef2b, megf6a, mei4, meig1, meis3, melk, men1, meox1, mesd, mest, metap1, mettl13, mettl16, mettl18, mettl22, mettl23, mettl24, mettl25b, mettl2a, mettl3, mettl4, mettl6, mettl8, mettl9, mex3a, mfap4.1, mfap4.3, mfap4.5, mfap5, mffa, mfn1b, slc68a1a, mfsd8l1, mgaa, mgat4a, mgme1, mgmt, mgrn1b, mgst1.2, mgst3b, mibp2, mical1, mical2b, mical3b, micall1a, micos13, mid1, mid1ip1a, mid1ip1b, mideasb, miga1, miga2, miip, mipepb, mir181b-3, mir199-2a, mir92a-1, mis12, mis18a, mitfa, mki67, mkks, mkrn2os.1, mks1, mlc1, mllt3 (PMID 39786591)
- mlnl, mmaa, mmachc, mmel1, mmp23bb, mmp24, mmp9, mnd1, mnx2a, mob3a, mob3c, mocs3, mogat3a, mogat3b, morf4l1, mos, mospd2, mov10a, mpc1, mpc2b, mpeg1.2, mphosph6, mphosph9, mpp3a, mpv17, mpv17l2, mpx, mpzl2b, mrc1b, mrc2, mrgbp, mrm3b, mrnip, mrpl1, mrpl11, mrpl12, mrpl14, mrpl15, mrpl16, mrpl18, mrpl19, mrpl2, mrpl20, mrpl22, mrpl28, mrpl3, mrpl30, mrpl34, mrpl35, mrpl36, mrpl37, mrpl38, mrpl4, mrpl45, mrpl46, mrpl47, mrpl49, mrpl51, mrpl54, mrpl57, mrpl9, mrps10, mrps14, mrps15, mrps18b, mrps2, mrps23, mrps25, mrps31, mrps33, mrps34, mrps35, mrps5, mrps9, mrs2, mrto4, ms4a17a.11, ms4a17a.9, msh2, msh3, msrb3, msx1a, msx1b, mta3, mtap, mtbl, mtbp, mtdhb, mtf1, mtf2, mtfmt, mthfd1l, mthfd2, mtif3, mtmr11, mtmr2, mtmr6, mtnr1ab, mtr, mtrfr, mtrr, mtus1b, mtx2, musk, mustn1a, mvb12ba, mvda, mxd1, mxd3, mxra8b, myadma, mybbp1a, mybpc2b, mybpc3, mybphb, mycbpap, mycla, mydgf, myf6, myg1, myh11a, myh7, myha, myhc4, myhz1.1l, myhz1.2, myhz2, myl10, myl12.2, myl13, myl2a, myl7, myl9a, mylk5, mylkb, mylpfb, myo10l1, myo1f, myo3a, myo3b, myo5aa, myom2a, myot, myoz1b, myoz2a, myripb, mzt1, mzt2b, n4bp2l2, naa10 (PMID 39786591)
- naa35, naa38, naa40, naa50, nadk2, nadsyn1, nae1, naga, nagpa, nalf2, nanp, nansa, napbb, naprt, napsa, narf, nars1, nars2, nasp, nat10, nat9, nav1b, naxd, ncam2b, ncapd3, ncapg2, ncaph, ncbp2as2, nccrp1, ncdn, nceh1b.1, ncf1, ncf2, nck1a, nck1b, nckap1l, ncs1b, ndc1, ndnf, ndnl2, ndor1, ndrg2, ndrg3b, ndufa1, coxfa4b, ndufa4l2a, ndufa8, ndufa9a, ndufab1a, ndufaf1, ndufaf3, ndufaf4, ndufaf5, ndufaf6, ndufaf7, ndufb10, ndufb11, ndufb6, ndufb8, ndufb9, ndufs2, ndufs4, ndufs5, ndufs6, ndufs7, ndufs8a, ndufv1, ndufv2, necab2, necap2, nedd8l, nefla, neflb, nefma, neil1, neil3, nek2, nelfa, nelfcd, nelfe, nell2b, neto2a, neu1, neu3.5, neu4, neurl1aa, neurl1ab, neurod6b, neurog1, nf2a, nfasca, nfat5b, nfatc2a, nfatc2ip, nfatc3a, nfatc4, nfia, nfixb, nfkbiab, nfkbie, nfkbiz, nfs1, nfu1, nfyba, nfybb, ngdn, ngfra, ngfrb, ngly1, nherf1a, nhlh2, nhp2, nifk, nipa1, nipa2, nipsnap1, nipsnap3a, nit2, nkain1, nkain2, nkap, nkapd1, nkrf, nkx1-2b, nkx2.2a, nkx2.2b, nkx2.7, nkx2-9, nkx3-1, nkx3-2, nkx6-1, nln, nlrc3, nmd3, nme3, nme7, nmnat2, nnt2, nob1, noc3l, noc4l, nog1, nog3, nol11, nol12, nol4la, nol7, nol9, nop10, nop14 (PMID 39786591)
- nop16, nop58, nop9, nopchap1, nos1apa, nosip, notchl, nots, notum2, noxo1a, noxo1b, npas1, npb, npc2.1, npffr1l2, nphs2, npm1b, npm3, nppa, nppal, nppb, nppc, nppcl, nptna, nqo1, nr1d4b, nr2c2ap, nr3c2, nr5a1b, nradd, nrap, nrbp2b, nrde2, nrg2a, nsa2, nsd1a, nsd1b, nsdhl, nsg2, nsmce4a, nsun2, nsun5, nt5c1ba, nt5c3a, nt5dc3, ntd5, nthl1, ntmt1, ntmt2, ntn1b, ntn4, ntng1a, ntng2b, ntpcr, ntrk2b, nubp2, nudcd2, nudt13, nudt14, nudt15, nudt19, nudt2, nudt21, nudt5, nudt8, nudt9, nup205, nup42, nup43, nup54, nup58, nup62l, nupr1b, nusap1, nutf2l, nwd2, nxn, oacyl, oafb, oc90, oca2, ociad2, oclna, oclnb, odad2, odr4, ogna, oip5, ola1, olfm1b, olfml3b, olig4, omgb, onecut1, onecut2, opn1lw2, opn1sw2, opn5, opn6a, opn7d, optc, orai1a, orc1, orc6, osbp2b, osbpl10b, osbpl2a, osbpl6, oser1, osgep, osr2, ostc, otos2, otpa, otub1a, otub1b, otud5b, otulina, p2rx4b, p3h1, p4ha2, pa2g4b, pabpc1b, pabpc4, pabpn1, pacsin2, pacsin3, padi2, pafah1b1a, pafah1b3, pak1, pak1ip1, pald1a, palld, palm1a, palm2akap2, cenpm, panx1a, pappab, paqr4a, paqr4b, paqr7b, parn, parp12b, parp14rs3, parp6b, pars2, parvab, pawr, pax3a (PMID 39786591)
- pax5, pax8, pbld, pbx3b, pcbd1, pcbp3, pcca, pcdh10a, pcdh12, pcdh2a34, pcdh2a36, pcgf5b, pcgf6, pclob, pcmt1, pcmtd2a, pcna, pcolcea, pcsk1nl, pcsk2, pcsk7, pdcb, pdcd2, pdcd2l, pdcd4b, pdcd6, pde4d, pdgfaa, pdgfab, pdgfc, pdgfrl, pdhb, pdhx, pdia3, pdia8, pdlim5b, pdlim7, pdpr, pdrg1, pdss1, pdzd11, pdzrn3a, pear1, pecam1a, pef1, peli3, pelo, penkb, pepd, per2, pes1, pex10, pex11a, pex19, pex26, pfas, pfdn2, pfdn4, pfdn6, pfkma, pfkpa, pgam1a, pgam1b, pgam2, pgam5, pgd, pgghg, pggt1b, pgk1, pglyrp5, pgm1, pgp, pgrmc1, phb2a, phc1, pheta2, phf21b, phf24, phf5a, phf6, phgdh, phkg1b, phlda2, phox2a, phox2bb, phtf2, phyhiplb, phykpl, pi4k2b, pias2, pias4a, pierce1, pif1, pigc, pigk, pik3ca, pik3r2, pik3r6b, pinx1, pip5k1bb, pip5k1cb, pitpnaa, pitpnbl, pkd1l2a, pkd1l2b, pkd2l1, pklr, pkma, pkmb, pkp1b, pla2g12b, plac8l1, plbd2, plcd1a, plcd4a, plcg2, plcxd1.1, plekha1a, plekha7b, plekhb2, plekhd1, plekhs1.4, plex9.2, plg, plin3, plin6, plk1, plk3, plod1a, plod3, plpbp, plpp1a, plpp2a, plpp5, plppr4b, plrg1, pltp, plxnb2b, plxnb3, pmela, pmelb, pmm2, pmp22a, pmpca, pmpcb, pmt, pno1, pnocb, pnp5b, pnpla2 (PMID 39786591)
- pnpla3, poc5, pofut1, poglut2, pold4, poldip3, pole4, polg, poln, polq, polr1c, polr1d, polr1f, polr1g, polr1h, polr2d, polr2eb, polr2g, polr2h, polr2j, polr2k, polr2m, polr3c, polr3f, polr3gla, polr3h, polr3k, pomp, pon3.2, ponzr2, ponzr5, ponzr6, pop4, pop5, pop7, popdc1, pou2f1b, pou2f2a, pou6f2, ppan, pparab, pparg, ppat, ppcs, ppdpfb, ppef2a, ppfia4, ppib, ppie, ppifb, ppil2, ppm1e, ppm1h, ppm1j, ppm1la, ppme1, ppox, ppp1cbl, ppp1cc, ppp1r14d, ppp1r16a, ppp1r2, ppp1r21, ppp1r35, ppp1r3b, ppp1r3ca, ppp1r3cb, ppp1r8a, ppp1r8b, ppp1r9a, ppp2cab, ppp2r2ab, ppp2r2d, ppp2r3c, ppp2r5b, ppp4ca, ppp4r1, ppp4r4, ppp6c, ppt1, ppwd1, prdm11, prdm12b, prdm1a, prdx1, prdx3, prdx6, preb, prelp, prepl, prf1.5, prg4b, prim1, prkab1b, prkacba, prkag3a, prkar1ab, prkcaa, prkcda, prkcea, prkceb, prkcsh, prkd1, prkdc, prkg1b, prkg3, prl, prlra, prlrb, prmt3, prmt7, pros1, prox2, prozb, prpf18, prph, prpsap1, prpsap2, prr11, prr13, prrc1, prrg4, prrx1a, prss59, prtfdc1b, prtgb, prx, psap, psat1, psen2, psenen, psma5, psma6a, psmb10, psmb2, psmc1a, psmd13, psmd4a, psmd4b, psmd5, psmf1, psmg1, psmg2, psph, ptbp3, ptcd3, ptchd1, pter, ptgdsa, ptgdsb.1 (PMID 39786591)
- ptgdsb.2, ptges3a, ptges3b, ptges2, ptgfrnb, ptgir, ptgis, ptgr1.2, pth3r, ptpa, ptpdc1b, ptpmt1, ptpn12, ptpn5, ptpn6, ptpn9a, ptprc, ptprnb, ptprq, ptrhd1, pttg1ipb, puf60a, purab, pus1, pus7, pusl1, pvalb1, pvalb2, pvalb3, pvalb4, pvalb5, pvalb7, pvalb9, pwp1, pwwp2b, pycard, pycr1b, pygo2, pyroxd1, pyya, qars1, qdprb.1, qng1, qpctla, r3hcc1, rab11bb, rab12, rab20, rab21, rab34a, rab39ba, rab3db, rab3il1, rab3ip, rab5if, rabep2, rabepk, rabggta, rabggtb, rabif, rabl3, rac2, racgap1, rack1, rad1, rad51, rad51ap1, rad52, rad9a, radil2b, raf1a, raf1b, ralaa, ralgdsa, ran, ranbp2, ranbp3a, rangap1a, rangap1b, rap1ab, rap2ab, rap2c, rapgef5a, raraa, rargb, rarres3l, rars1, rars2, rasa2, rasd1, rasl11a, rasl12, rassf4a, rassf6, rassf7a, raver1, raver2, rbbp5, rbbp9, rbck1, rbfox3a, rbis, rbl2, rbm14a, rbm17, rbm22, rbm33b, rbm34, rbm4.1, rbm4.2, rbm45, rbm48, rbms2b, rbp2b, rbp4l, rbp7b, rbpjb, rbpms, rbx1, rcc1, rcc1l, rcn2, rcor2, rcvrn3, rcvrnb, rd3, rdh1, rdh10b, rdh14b, rdh8b, recql4, recql5, reep1, reep3b, reep5, reep6, relt, rem1, rem2, reps1, rer1, rfc2, rfc3, rfc4, rfc5, rflna, rftn2, rfwd3, rfxank, rgn (PMID 39786591)
- rgp1, rgra, rgrb, rgs13a, rgs14b, rgs2, rgs3a, rgs5b, rgs9bp, rhbdd1, rhbdf1a, rhd, rhno1, rhoab, rhobtb1, rhobtb4, rhocb, rhoj, rhot1b, rhpn1, ribc2, rictora, rida, rimbp2b, rims4, rint1, riok2, riox1, riox2, ripor3, rlbp1a, rlbp1b, rlig1, rmdn1, rmdn3, rmi1, rmi2, rmnd1, rmnd5b, rmp24, rn7sk, rnaseh1, rnaseh2b, rnaseh2c, rnaseka, rnd2, rnf128a, rnf13, rnf14, rnf144b, rnf145b, rnf150a, rnf170, rnf180b, rnf185, rnf215, rnf216, rnf217, rnf44, rnf8, rnps1, ror1, rorcb, rpa2, rpa3, rpain, rpe, rpe65a, rpf1, rpf2, rpia, rpl10, rpl10a, rpl11, rpl12, rpl13, rpl13a, rpl14, rpl15, rpl17, rpl18, rpl19, rpl22, rpl23, rpl23a, rpl24, rpl27, rpl28, rpl29, rpl3, rpl30, rpl31, rpl32, rpl35a, rpl36, rpl36a, rpl37, rpl38, rpl39, rpl4, rpl5a, rpl5b, rpl7, rpl7a, rpl7l1, rpl8, rplp0, rplp1, rplp2a, rpp14, rpp25l, rpp30, rpp40, rpph1, rprd2b, rps10, rps11, rps12, rps14, rps15, rps15a, rps16, rps17, rps18, rps19bp1, rps2, rps20, rps21, rps23, rps24, rps25, rps26, rps26l, rps27.1, rps27.2, rps27a, rps28, rps29, rps3, rps3a, rps4x, rps5, rps6, rps6ka1, rps6ka4, rps6ka5, rps6kb1b, rps6kl1, rps7, rps8a (PMID 39786591)
- rps9, rpsa, rpz2, rpz5, rrad, rraga, rras2, rrbp1b, rrm2b, rrn3, rrp15, rrp7a, rrp8, rrp9, rsbn1, rskra, rsl1d1, rsl24d1, rsph1, rsph3, rspo1, rspo2, rspo3, rsrc1, rsrc2, rtca, rtcb, rtkn2, rtn1a, rtn4b, rtn4rl2a, rtraf, rwdd4, rwdd1, rxfp3.2b, ryk, ryr3, s100a1, s100a10b, s100a11, s100b, s100p, s100s, s100t, s100v2, s100w, s100z, s1pr5b, sac3d1, saga, sall4, samd14, samd1a, samd8a, samhd1a, samm50l, samsn1b, sap130a, saraf, sarnp, sars1, sars2, sat1a.2, satb1b, saysd1, sbno2a, scai, scamp2, scg2b, scg3, scgn, scin, sclt1, scn4ba, scn4bb, scn5lab, sco2, scpep1, scrn2, scrn3, scrt1b, scrt2, scxa, sdad1, sdcbp, sdcbp2, sdf2, sdf2l1, sdf4, sdha, sdhaf1, sdhaf2, sdhaf4, sdhb, sdr16c5a, sdr39u1, sec11a, sec14l1, sec22a, sec22ba, sec22bb, sec23a, sec24a, sec61b, sec61g, sec62, seh1l, selenbp1, selenof, selenoj, selenok, selenom, selenoo2, selenot1a, selenot1b, selenot2, selenou1a, selenou1b, selenow2b, sema4ab, sema4e, sema4f, sema7a, senp7b, sephs1, septin4a, seraf, serf2a, sergef, serp1, serpina1, serpina10b, serpind1, serpine3, serpinh1b, serpini1, sertad3, sesn2, sestd1, setd1bb, setd6, sez6a, sf3a2, sfrp1b, sfrp5, sft2d2a, sfxn2, sfxn4, sgcd, sgce (PMID 39786591)
- sgcg, sgf29, sgms2a, sgsm1a, sgsm2, sgta, sh3bp5lb, sh3gl1a, sh3gl3a, sh3glb2b, sh3kbp1, sh3pxd2aa, sh3yl1, shank3a, shisa2a, shisa9b, shmt1, shroom1, shtn2, siae, sigmar1, sil1, sipa1l3, sirt5, sirt6, six6a, ska1, ska2, ska3, skic3, skor1a, skp2, slc10a3, slc11a2, slc12a7b, slc12a9, slc13a3, slc13a4, slc13a5a, slc16a10, slc16a1a, slc16a4, slc16a5a, slc16a6b, slc16a9a, slc16a9b, slc19a2, slc19a3a, slc1a3a, slc1a4, slc1a5, slc20a2, slc22a31, slc22a7a, slc24a4a, slc24a5, slc25a11, slc25a12, slc25a15a, slc25a20, slc25a22a, slc25a24, slc25a26, slc25a27, slc25a28, slc25a38a, slc25a38b, slc25a3b, slc25a4, slc25a40, slc25a47a, slc25a48, slc25a5, slc25a6, slc27a1a, slc27a1b, slc27a2a, slc29a1a, slc29a3, slc2a10, slc2a11b, slc2a12, slc2a13b, slc2a15b, slc2a6, slc30a4, slc30a6, slc30a7, slc31a2, slc34a1a, slc35a1, slc35a3b, slc35b3, slc35d3, slc35g2a, slc35g2b, slc37a2, slc38a3a, slc38a8b, slc39a1, slc39a14, slc39a7, slc3a2a, slc3a2b, slc41a2a, slc43a1a, slc45a1, slc45a2, slc48a1b, slc4a10b, slc4a1a, slc4a8, slc51a, slc52a3-2a, slc52a3-2b, slc5a12, slc5a6a, slc5a6b, slc5a8, slc5a9, slc60a2b, slc67a1, slc6a11a, slc6a14, slc6a16b, slc6a17, slc6a22.2, slc6a3, slc71a2b, slc7a10a, slc7a11, slc7a3a, slc7a6os, slc7a8a, slc7a8b, slc8a2a, slc8a3, slc9a6a, slco1d1, slco2b1, slco3a1b, slf1, slirp, slit1b, slitrk4, slu7, slx1b, slx9, smad10a, smad10b (PMID 39786591)
- smad9, smap2, smarcad1b, smc1a, smco4, rexo2, smg8, smg9, smim12, smim18, smim7, smim8, smn1, smndc1, smoc1, smoc2, smox, smpdl3a, smtnl1, smyd1a, smyd2b, smyd3, smyd4, smyd5, smyhc2, smyhc3, snai1a, snai3, snap23.1, snap23.2, snapc1b, snapc2, snapc5, sncga, snd1, snphb, snrnp35, snrnp40, snrnp48, snrpa, snrpa1, snrpb, snrpb2, snrpf, snrpg, sntb1, sntg2, snu13b, snupn, snw1, snx10a, snx13, snx14, snx16, snx21, snx3, snx8a, snx8b, socs2, socs4, socs5b, socs6a, socs9, sorcs3b, sos1, sost, sostdc1a, sowahd, sox12, sox14, sox18, sox1b, sox21a, sox4b, sp1, sp6, sp9, spaca4l, spag1a, spag1b, sparcl1, spartb, spc24, spc25, spcs1, spef1, spegb, spen, spice1, spinb, spock1, spon1b, spon2b, spoplb, spred2b, spring1, spry2, spsb4b, sptlc2a, sqstm1, sra1, srbd1, srcin1b, srd5a1, srd5a3, srgap3, sri, srp19, srp72, srp9, srpk1a, srprb, srpx, srrd, srrm4, srsf3a, srsf7b, ss18l2, ssbp1, ssh1a, sspn, ssr2, ssr3, ssr4, sst1.1, sst1.2, sst2, sst6.1, sst6.2, sstr1b, sstr5, ssu72, ssx2ipa, st3gal1l, st3gal3b, st3gal7, st3gal8, st6gal1, st6gal2a, st6galnac1.2, st7, st8sia1, stab1, stab2, stambpl1, star, stat5a, stau1, stau2, stc1l (PMID 39786591)
- stc2a, steep1, stim1b, stim2b, stk24b, stk25a, stk25b, stk35, stk39, stmn1a, stmn2b, stmn3, stmp1, stoml1, stoml2, ston2, stra6, strada, strbp, strip1, strn, stub1, stx11b.2, stx12, stx5a, stxbp2, stxbp3, stxbp5a, stxbp6, sub1a, sub1b, sucla2, suclg1, sugt1, sulf2a, sult1st5, sult1st6, sult2st1, sult2st2, sult6b1, sumo1, sumo2b, supt3h, surf1, surf2, surf4, susd1, susd2, suz12a, sv2a, svbp, swsap1, sybu, syn1, syn2b, syndig1l, syngr2b, synj1, synj2bp, synpo2la, synpra, synrg, sypb, sypl2b, syt14b, syt2a, syt7a, syt9a, sytl2a, tab1, tab2, tac1, tacc3, taf11, taf13, taf15, taf1a, taf5, taf5l, taf9, tafa4b, tafa5a, tagapa, tagln, tagln2, taldo1, tamm41, tango6, tap1, tapbpl, tarbp2, tars1, tars3, tatdn1, tbc1d9b, tbl2, tbl3, tbp, fastkd4, tbx16, tcea1, tchp, tcima, tcirg1b, tcp1, tcta, tctn2, tdgf1, tdp1, tdrd12, tead3a, tead3b, tecrb, tectb, tedc1, tefm, tekt1, ten1, tent2, terf2, tes, tet1, tet2, tex10, tex264a, tex2l, tex55, tex9, tfb2m, tfdp1b, tfdp2, tfe3a, tfip11, tfpil, tfpt, tgfb3, tgfb5, tgfbr2a, tgfbr2l, tgfbr3, tgif1, tgif2, tgm2a, tgm2b, th, thap11, thap12a, thap3, thap4, them6 (PMID 39786591)
- themis2, thg1l, thnsl2, thoc1, thoc2, thoc3, thoc5, thop1, thsd7ab, thsd7ba, tifa, timeless, timm10, timm10b, timm13, timm17b, timm22, timm23a, timm23b, timm29, timm50, timm8b, timm9, timmdc1, tipin, tjp2b, tjp3, tktb, tle2c, tle5, tlr18, tlx1, tlx2, tm4sf1, tm4sf21b, tm6sf2b, tm7sf3, tma16, tma7, tmbim4, tmco1, tmco6, tmed10, tmed1a, tmed1b, tmed2, tmed4, tmed7, tmeff2b, tmem106c, tmem107, tmem107l, tmem11, tmem115, tmem116, tmem125b, tmem126a, tmem144a, tmem14ca, tmem14cb, tmem151a, tmem151ba, tmem160, tmem164, tmem165, tmem176, tmem176l.4, tmem177, tmem178ba, tmem179aa, tmem18, tmem192, tmem200b, tmem201, tmem214, tmem220, tmem221, tmem222a, tmem222b, tmem231, tmem237a, tmem237b, tmem238a, tmem240b, tmem243a, tmem243b, tmem25, tmem258, tmem267, tmem276b, tmem30b, tmem33, tmem39a, tmem41aa, tmem41b, tmem42a, tmem44, tmem50a, tmem54a, tmem59, tmem62, tmem63a, tmem63bb, tmem63c, tmem67, tmem79a, tmem82, tmem88b, tmem9, tmem97, tmem9b, tmie, tmod1, tmod2, tmpoa, tmprss13b, tmprss15, tmprss2, tmprss3a, tmsb, tmsb4x, tmtc2b, tmtc4, tmtops2a, tmub1, tmx1, tmx2a, tnca, tnfaip3, tnfaip6, tnfaip8l2b, tnfrsf11a, tnfsf10, tnfsf10l3, tnfsf12, tnip2, tnk2b, tnnc1a, tnnc1b, tnni1c, tnni2a.4, tnni2b.1, tnni2b.2, tnni4a, tnni4b.2, tnnt2c, tnnt2e, tnnt3a, tnpo3, tnrc6c1 (PMID 39786591)
- tns1b, toe1, tollip, tom1l2b, tomm20a, tomm20b, tomm22, tomm34, tomm40l, tomm5, tomm6, top1b, top1mt, tor4aa, tp53i3, tp53rk, tp73, tpd52l2a, tpgs1, tpgs2, tpi1b, tpk1, tpk2, tpm2, tpmt.1, tppp2, tprg1, tprkb, tpst1, tpt1, tpte, tpx2, tra2b, tradd, traip, tram1, tram2, trappc10, trappc12, trappc13, trappc2l, trappc4, trappc6b, trappc6bl, trdmt1, trdn, trh, trhde.1, triap1, trib3, tril, trim24, trim33l, trim35-13, trim35-40, trim35-7, trim55a, trim55b, trim63a, trim63b, trim65, trim67, triobpb, trip13, trmo, trmt10c, trmt11, trmt112, tyw2, trmt1l, trmt2a, trmt5, trmt61a, trmu, trnau1apa, troap, trpc6b, trpt1, trpv6, trub1, tsc1b, tsc2, tsc22d1, tsc22d3, tsen15, tsen34, tsfm, tsga10, tshba, tsn, tspan10, tspan12, tspan18a, tspan2b, tspan33a, tspan36, tspan37, tspan3a, tspan9a, tspo, tsr1, tsr2, tsr3, tssc4, tstd2, ttc19, ttc23, ttc38, ttc5, ttc7a, ttc7b, ttf1.1, ttf1.4, ttf1.5, ttf1.6, tti2, ttl, ttll1, ttll10, ttll11, ttll12, ttll3, ttll9, tuba1a, tuba1c, tuba5, tuba8l3, tuba8l4, tuba8l5, tubb4bl, tubd1, tufm, tulp1a, tulp3, tusc2a, tusc2b, tusc3, tvp23b, twf1a, twf2b, twist1a, twist1b, twsg1a, txlnbb, txn2, txna, txnb, txndc11, txndc16, txndc17 (PMID 39786591)
- txndc9, txnl4b, tyrobp, tyrp1a, tysnd1, tyw1, tyw3, tyw5, u2af2b, uacaa, uap1, uap1l1, uba3, ubash3ba, ube2al, ube2c, ube2d1b, ube2e1, ube2e3, ube2f, ube2g1b, ube2g2, ube2ia, ube2ka, ube2l3a, ube2nb, ube2q1, ube2v1, ube3b, ubiad1, ublcp1, ubox5, ubqln4, ubxn1, ubxn11, ubxn4, uchl1, uchl3, uchl5, uck2b, ucp1, ufc1, ufd1l, ufl1, ufm1, ufsp1, ufsp2, ugt1b5, ugt5b3, ulk4, umps, unc119b, unc13ba, unc13d, unc45b, unc5b, unc80, unc93b1, unga, uprt, uqcc3, uqcc4, uqcc5, uqcrb, uqcrc2a, uqcrfs1, uqcrh, uqcrq, uraha, urb2, urm1, uroc1, urp1, urp2, use1, usf1, ushbp1, usp1, usp25, usp3, usp36, usp43b, usp46, usp53a, usp8, utp15, utp20, ucn1, uts2r4, vamp3, vamp4, vars1, vasna, vat1l, vax2, vbp1, vcam1b, vcana, vcpkmt, vdac1, vdac2, vdac3, vdrb, ved, vegfd, veph1, vhll, vim, viml, vipas39, vkorc1l1, vma12, vmn2r1, vmo1b, vmp1, vps26c, vps29, vps35l, vps36, vps41, vps45, vps51, vsig10, vsig8b, vstm2b, vstm2lb, vta1, vtcn1, vtg1, vtnb, vwa5a, vwa8, vwc2, vwde, wasa, wasf3b, washc2c, wbp1, wbp2nl, wdfy1, wdfy2, wdr12, wdr18, wdr3, wdr4, wdr41, wdr45b, wdr46, wdr5, wdr70 (PMID 39786591)

Compound: Rotenone (MeSH D012402)
